kif1b (ZFIN:ZDB-GENE-030820-1)
GO-CAM causal activity model. Organism: Danio rerio.

Annotated activities:
- kif1b acts causally upstream of or within myeloid cell differentiation [mutant phenotype: PMID 25010335]
- kif1b acts causally upstream of or within axon extension [mutant phenotype: PMID 19503091]
- kif1b acts causally upstream of or within macrophage differentiation [mutant phenotype: PMID 25010335]
- kif1b acts causally upstream of or within posterior lateral line nerve development [mutant phenotype: PMID 19503091]
- kif1b acts causally upstream of or within neuron projection maintenance [genetic interaction: PMID 25355224]
- kif1b acts causally upstream of or within intracellular mRNA localization [mutant phenotype: PMID 19503091]
- kif1b acts causally upstream of or within posterior lateral line ganglion development [mutant phenotype: PMID 19503091]